Organism: Homo sapiens
Source: PhosphoSitePlus regulatory sites

Modified sites with a known effect (1):
- K360 acetylation: KIIHGAGkLPRHMRT | function: protein stabilization | process: transcription, inhibited | note: increased production of IFN-gamma | PMID 23609452

Protein: ZBTB7B (zinc finger and BTB domain containing 7B)
Protein type: C2H2-type zinc finger protein
UniProt: O15156
